BRK1 (chromosome 3 open reading frame 10)
Signalling relations curated in SPIKE. Organism: Homo sapiens.

Interacts with: KRT78 (Y2H) [PMID 17145710]; CAB39 (Y2H) [PMID 17145710]; KRT77 (Y2H) [PMID 17145710]; DSG1 (Y2H) [PMID 17145710]; MOB4 (Y2H) [PMID 17145710]; WASF1 [PMID 12181570]